# L-cysteine/cystine lyase
KEGG ortholog K11325

Functional classification:
- KEGG Orthology (KO) > Not Included in Pathway or Brite > Unclassified: metabolism > Amino acid metabolism

Genes in model organisms:
- Synechocystis sp. PCC 6803: cefD

Cross-references:
- COG: COG0520

References:
- Lang T and Kessler D. Evidence for cysteine persulfide as reaction product of L-Cyst(e)ine C-S-lyase (C-DES) from Synechocystis. Analyses using cystine analogues and recombinant C-DES. J Biol Chem 274:189-95 (1999) PMID:9867829
